Reaction: PMF (MNXM01) [side 1] + NH4(+) (MNXM729302) [side 1] = PMF (MNXM01) [side 2] + NH4(+) (MNXM729302) [side 2]
Mass and charge balanced. Transport between compartments.
Compounds:
- PMF (MNXM01; mnx:PMF), H, charge 1, SMILES [H+]
- NH4(+) (MNXM729302; chebi:28938), H4N, charge 1, SMILES [H][N+]([H])([H])[H]

The same reaction in each source database:
- BiGG: H+ [cytosol] + Ammonium [cytosol] = H+ [extracellular] + Ammonium [extracellular]
- BiGG: H+ [chloroplast] + Ammonium [chloroplast] = H+ [cytosol] + Ammonium [cytosol]
- BiGG: H+ [mitochondrion] + Ammonium [mitochondrion] = H+ [cytosol] + Ammonium [cytosol]
- BiGG: H+ [cytosol] + Ammonium [cytosol] = H+ [periplasm] + Ammonium [periplasm]
- ModelSEED: NH3 [outside] + H+ [outside] = NH3 [inside] + H+ [inside]
- ModelSEED: NH3 [inside] + H+ [inside] = NH3 [outside] + H+ [outside]

Names: Ammonia transport, extracellular; Ammonia transport, chloroplast; Ammonia transport, mitochondria; Ammonia ireversible transport (periplasm); TRANS-RXNBWI-115509.ce; TRANS-RXNBWI-115509.cn; ammonia transport; rbs_489; ammonia transport, chloroplast; R_NH4th; ammonia transport, mitochondria; R_NH4tm

Source identifiers: BiGG NH4t_1, BiGG NH4th, BiGG NH4tm_1, BiGG NH4tpp_1, ModelSEED rxn11158, ModelSEED rxn29254, ModelSEED rxn34394, ModelSEED rxn34516, ModelSEED rxn38753
MetaNetX MNXR101953
